MNXR165701: oleoyl-[acyl-carrier-protein] hydrolase

Reaction: holo-[ACP] (MNXM1091285) + (9Z)-octadecenoate (MNXM1364393) = (9Z)-octadecenoyl-[ACP] (MNXM1091335) + H2O (WATER)
Not balanced or not checked.
Compounds:
- holo-[ACP] (MNXM1091285; rheaG:9685)
- (9Z)-octadecenoate (MNXM1364393; chebi:30823), C18H33O2, charge -1, SMILES CCCCCCCC/C=C\CCCCCCCC(=O)[O-]
- (9Z)-octadecenoyl-[ACP] (MNXM1091335; rheaG:9924)
- H2O (WATER; mnx:WATER), H2O, charge 0, SMILES [H]O[H]
EC numbers: 3.1.2.14 (oleoyl-[acyl-carrier-protein] hydrolase)

The same reaction in each source database:
- Rhea 15057: (9Z)-octadecenoyl-[ACP] + H2O = (9Z)-octadecenoate + holo-[ACP] + H(+)
